Biotin biosynthesis in Ehrlichia ruminantium (strain Welgevonden)

Class: Cofactor biosynthesis

Sub-pathway: biotin from 7,8-diaminononanoate
Step 2 of 2: Biotin synthase, gene bioB (Erum6500), UniProt Q5HAN0, EC 2.8.1.6
  (4R,5S)-dethiobiotin + (sulfur carrier)-SH + 2 reduced [2Fe-2S]-[ferredoxin] + 2 S-adenosyl-L-methionine = (sulfur carrier)-H + biotin + 2 5'-deoxyadenosine + 2 L-methionine + 2 oxidized [2Fe-2S]-[ferredoxin] [RHEA:22060]
  Cofactors: [4Fe-4S] cluster, [2Fe-2S] cluster
  Function: Catalyzes the conversion of dethiobiotin (DTB) to biotin by the insertion of a sulfur atom into dethiobiotin via a radical-based mechanism.
  Evidence for the pathway: by sequence model
